CDK8 subcomplex (CCNC, CDK8, MED12, MED13)
Homo sapiens, CORUM

The human CDK8 subcomplex consisting of four proteins (CDK8, Cyclin C, Med12, and Med13) is a histone kinase that requires Med12 for activity and can function independently of Mediator. Med12, but not Med13, is essential for activating the CDK8 kinase. 1:1:1:1 stoichiometry was established for the CDK8 subcomplex based upon densitometry measurements

Functions: histone kinase activity
Cell line: HeLa nuclear extract
Purification: coimmunoprecipitation; electron microscopy; mass spectrometry studies of complexes; electrophoretic mobility shift assay
Reference: PMID 19047373

Subunits (4):
- CCNC (cyclin C): Cyclin-C; 1 copies
- CDK8 (cyclin dependent kinase 8): Cyclin-dependent kinase 8; 1 copies
- MED12 (mediator complex subunit 12): Mediator of RNA polymerase II transcription subunit 12; 1 copies
- MED13 (mediator complex subunit 13): Mediator of RNA polymerase II transcription subunit 13; 1 copies
